N1-aminopropylagmatine ureohydrolase
EC 3.5.3.24
Class: Hydrolases > Acting on carbon-nitrogen bonds, other than peptide bonds > In linear amidines
Systematic name: N1-(aminopropyl)agmatine amidinohydrolase

Reaction
N1-(aminopropyl)agmatine + H2O = spermidine + urea

Reactions in KEGG
N1-(3-Aminopropyl)agmatine + H2O <=> Spermidine + Urea (R10347)

Substrates
N1-(aminopropyl)agmatine; H2O

Products
spermidine; urea

Pathways
Arginine and proline metabolism (map00330)
Metabolic pathways (map01100)
Biosynthesis of secondary metabolites (map01110)

Comment
The enzyme, which has been characterized from the hyperthermophilic archaeon Pyrococcus kodakarensis and the thermophilic Gram-negative bacterium Thermus thermophilus, is involved in the biosynthesis of spermidine.

Orthologs
N1-aminopropylagmatine ureohydrolase (apauh, K27683)

History
EC 3.5.3.24 created 2013

References
Ohnuma M et al. N1-aminopropylagmatine, a new polyamine produced as a key intermediate in polyamine biosynthesis of an extreme thermophile, Thermus thermophilus. J Biol Chem 280:30073-82 (2005) PMID:15983049
Morimoto N et al. Dual biosynthesis pathway for longer-chain polyamines in the hyperthermophilic archaeon Thermococcus kodakarensis. J Bacteriol 192:4991-5001 (2010) PMID:20675472
